Pathway figure: WWP-1 Is a Novel Modulator of the DAF-2 Insulin-Like Signaling Network Involved in Pore-Forming Toxin Cellular Defenses in Caenorhabditis elegans
Paper: WWP-1 Is a Novel Modulator of the DAF-2 Insulin-Like Signaling Network Involved in Pore-Forming Toxin Cellular Defenses in Caenorhabditis elegans . Chang-Shi Chen, et al. PLoS One. 2010;5(3):e9494. PMC2830483, F7
Possible Caenorhabditis elegans genes, matched automatically to the figure's text: daf-2, aap-1, age-1, daf-18, wwp-1, daf-16

Caption: In the canonical DAF-2 insulin/IGF-1 signaling pathway in C. elegans, DAF-2 regulates DAF-16 through the activation of PI3K, composed of AGE-1 and AAP-1 for the catalytic subunit and the regulatory subunit respectively. PI3K activates the activity of PDK-1, which eventually inhibits the nuclear translocation and transcriptional activity of DAF-16. Here we demonstrate that the attenuated DAF-2 signal can also regulate an additional DAF-16-independent signal arm that diverges form PDK-1 to WWP-1 to defense against Cry5B PFT.
